Organism: Pseudomonas aeruginosa PAO1
Source: PAMDB

Proteins
Uracil phosphoribosyltransferase (upp, PA4646); transcriptional regulator PyrR uracil phosphoribosyltransferase PyrR (pyrR, PA0403)

Metabolites
UMP; diphosphate; 5-phospho-alpha-D-ribose+1-diphosphate; uracil

Pathway: pyrimidine nucleobases salvage I (PWY-7183)